Data on one enzyme class from the literature (BRENDA)
Natural substrates and products in Escherichia coli: D-fructose 6-phosphate + NADH <=> D-sorbitol 6-phosphate + NAD+ [Roux 2006]
Substrates and products in Escherichia coli: D-sorbitol 6-phosphate + NAD+ -> D-fructose 6-phosphate + NADH + H+ (high specificity for NAD+) [Novotny 1984]; D-sorbitol 6-phosphate + NAD+ -> D-fructose 6-phosphate + NADH + H+ (high specificity for D-sorbitol 6-phosphate) [Novotny 1984]; D-sorbitol 6-phosphate + NAD+ -> D-fructose 6-phosphate + NADH + H+ [Bouvet 1999]
Cofactors in Escherichia coli: no activity with NADP+ [Novotny 1984]; NAD+ (specific for) [Novotny 1984]; NAD+ [Roux 2006]; NADH [Roux 2006]
Inhibitors (-) in Escherichia coli: diethyl dicarbonate (100% inactivation) [Novotny 1984]; N-ethylmaleimide (about 90% inactivation) [Novotny 1984]; 5-phospho-D-arabinonate (substrate analogue inhibitor, IC50: 0.048 mM) [Roux 2006]; 5-phospho-D-arabinonohydroxamic acid (substrate analogue inhibitor, IC50: 0.040 mM) [Roux 2006]; D-mannose 6-phosphate (potent inhibitor, IC50: 0.0075 mM) [Roux 2006]
IC50 in Escherichia coli: 0.0075 mM for D-mannose 6-phosphate (potent inhibitor, IC50: 0.0075 mM) [Roux 2006]; 0.04 mM for 5-phospho-D-arabinonohydroxamic acid (substrate analogue inhibitor, IC50: 0.040 mM) [Roux 2006]; 0.048 mM for 5-phospho-D-arabinonate (substrate analogue inhibitor, IC50: 0.048 mM) [Roux 2006]
KM in Escherichia coli: 0.2 mM for NAD+ [Novotny 1984]; 3.3 mM for D-sorbitol 6-phosphate [Novotny 1984]; 0.025 mM for NADH (pH 7.5, 25°C, recombinant enzyme) [Roux 2006]; 0.568 mM for D-fructose 6-phosphate (pH 7.5, 25°C, recombinant enzyme) [Roux 2006]
Specific activity in Escherichia coli: 180 µmol/min/mg [Novotny 1984]
Subunits in Escherichia coli: tetramer (4 * 26000, SDS-PAGE) [Novotny 1984]
Molecular weight in Escherichia coli: 26000 Da (4 * 26000, SDS-PAGE) [Novotny 1984]; 117000 Da (gel filtration) [Novotny 1984]
pH optimum in Escherichia coli: 8.7 [Novotny 1984]; 7.5 (assay at) [Roux 2006]
Temperature optimum in Escherichia coli: assay at room temperature [Novotny 1984]; 25 °C (assay at) [Roux 2006]
Thermal stability in Escherichia coli: 40 °C (20 min, 85% loss of activity) [Novotny 1984]; 40 °C (60 min, no appreciable loss of activity) [Bouvet 1999]
Storage in Escherichia coli: -20°C, more than 4 months, no appreciable loss of activity [Novotny 1984]
Cloning in Escherichia coli: cloning and subcloning of the gut operon and gutD gene [Novotny 1984]; gene Ecs6pdh, overexpression in strain BL21 [Roux 2006]
Purification in Escherichia coli: recombinant enzyme from strain BL21 by ammonium sulfate fractionation and gel filtration [Roux 2006]
Substrates and products in Clostridium pasteurianum: D-sorbitol 6-phosphate + NAD+ -> D-fructose 6-phosphate + NADH + H+ [Sadegh Roohi 1987]; D-sorbitol 6-phosphate + NAD+ <=> D-fructose 6-phosphate + NADH + H+ (high specificity for NAD+; product: high specificity for D-fructose 6-phosphate) [Du Toit 1970]; D-sorbitol 6-phosphate + NAD+ <=> D-fructose 6-phosphate + NADH + H+ (equilibrium far on the side of sorbitol 6-phosphate formation; product: high specificity for D-fructose 6-phosphate) [Du Toit 1970]; D-sorbitol 6-phosphate + NAD+ <=> D-fructose 6-phosphate + NADH + H+ (high specificity for D-sorbitol 6-phosphate; product: high specificity for D-fructose 6-phosphate) [Du Toit 1970]; mannitol 1-phosphate + NAD+ -> ? (at 1-5% of reaction with sorbitol 6-phosphate) [Du Toit 1970]
Cofactors in Clostridium pasteurianum: no activity with NADP+ [Du Toit 1970]; NAD+ (specific for) [Du Toit 1970]; NADH (specific for) [Du Toit 1970]
Inhibitors (-) in Clostridium pasteurianum: NADH (high concentrations of) [Du Toit 1970]; sorbitol 6-phosphate [Du Toit 1970]
KM in Clostridium pasteurianum: overview: various buffers, various substrate concentrations [Du Toit 1970]; 0.02-0.03 mM for NADH (phosphate buffer) [Du Toit 1970]; 0.04-0.05 mM for sorbitol 6-phosphate (Tris-HCl buffer) [Du Toit 1970]; 0.07-0.08 mM for NAD+ (0.11-0.45 mM NAD+, Tris-HCl buffer) [Du Toit 1970]; 0.19-0.21 mM for NAD+ (0.11-0.45 mM NAD+, glycine-NaOH buffer) [Du Toit 1970]; 0.2-0.25 mM for NAD+ (0.45-4.5 mM NAD+, Tris-HCl buffer) [Du Toit 1970]; 0.4-0.44 mM for sorbitol 6-phosphate (glycine-NaOH buffer) [Du Toit 1970]; 0.74-0.84 mM for NAD+ (0.45-4.5 mM NAD+, glycine-NaOH buffer) [Du Toit 1970]; 2.8-3 mM for fructose 6-phosphate (+ 0.43 mM NADH, phosphate buffer) [Du Toit 1970]; 7.5-7.8 mM for fructose 6-phosphate (+ 1.08 mM NADH, phosphate buffer) [Du Toit 1970]
Specific activity in Clostridium pasteurianum: 43.2 µmol/min/mg [Du Toit 1970]
Molecular weight in Clostridium pasteurianum: 74000-94000 Da (gel filtration) [Du Toit 1970]
pH optimum in Clostridium pasteurianum: 6.5-6.7 (reduction of fructose 6-phosphate, phosphate buffer) [Du Toit 1970]; 8.5 (oxidation of sorbitol 6-phosphate, Tris-HCl buffer) [Du Toit 1970]; 10 (oxidation of sorbitol 6-phosphate, glycine-NaOH buffer) [Du Toit 1970]
pH range in Clostridium pasteurianum: 5.7-7.5 (pH 5.7: about 50% of activity maximum, pH 7.5: about 35% of activity maximum) [Du Toit 1970]
Temperature optimum in Clostridium pasteurianum: 25 °C (assay at) [Du Toit 1970]
Purification in Clostridium pasteurianum: 176.5 fold purification [Du Toit 1970]
Natural substrates and products in Lacticaseibacillus casei: D-sorbitol 6-phosphate + NAD+ -> D-fructose 6-phosphate + NADH + H+ [Nissen 2005]
Substrates and products in Lacticaseibacillus casei: D-sorbitol 6-phosphate + NAD+ -> D-fructose 6-phosphate + NADH + H+ [Alcantara 2008]
Cofactors in Lacticaseibacillus casei: NAD+ [Nissen 2005, Alcantara 2008]
Activators (+) in Lacticaseibacillus casei: gut genes are induced by sorbitol. GutR codes for a transcriptional activator of gut genes [Alcantara 2008]
Inhibitors (-) in Lacticaseibacillus casei: gut genes are repressed by glucose [Alcantara 2008]
Specific activity in Lacticaseibacillus casei: activities of different recombinant strains [Nissen 2005]; 0.182 µmol/min/mg (strain BL232, grown on lactose, forward reaction) [Nissen 2005]; 0.222 µmol/min/mg (strain BL232, grown on lactose, reverse reaction) [Nissen 2005]
Localisation in Lacticaseibacillus casei: membrane (GutM) [Alcantara 2008]
Variants in Lacticaseibacillus casei: mutant with a frameshift in gutR (strain BL285). The mutant loses the ability to ferment sorbitol, and transcription of the gut operon in cells grown with a mixture of ribose plus sorbitol is abolished. Sorbitol uptake rate in strain BL285 is 88fold lower than in the wild-type. GutB mutant (strain BL282) constitutively expresses the gut operon but is impaired in sorbitol uptake. GutM mutant (strain BL286) shows lower levels of gutFRMCBA transcription than the wild-type strain [Alcantara 2008]
pH optimum in Lacticaseibacillus casei: 7.5 (reverse reaction) [Nissen 2005]; 8.5 (forward reaction) [Nissen 2005]
Storage in Lacticaseibacillus casei: -80°C, 10 mM NaH2PO4 buffer, pH 7.5, 45% glycerol, 10 mM beta-mercaptoethanol [Alcantara 2008]
Cloning in Lacticaseibacillus casei: gene gutF, construction of an overexpressing strain by gene insertion in the chromosomal lactose operon of strain BL155 resulting in strain BL232, subcloning in Escherichia coli strain DH5alpha [Nissen 2005]; His-tagged GutR and GutM expressed in Escherichia coli M15(pREP4) [Alcantara 2008]
Purification in Lacticaseibacillus casei: GutR and GutM purified on Ni-NTA column [Alcantara 2008]
Natural substrates and products in Erwinia amylovora: D-sorbitol 6-phosphate + NAD+ -> D-fructose 6-phosphate + NADH + H+ (in the plant pathogen Erwinia amylovora the enzyme (S6PDH, SrlD) is used by the bacterium to utilize sorbitol, which is used for carbohydrate transport in the host plants belonging to the Amygdaloideae subfamily (e.g., apple, pear, and quince)) [Salomone-Stagni 2018]
Substrates and products in Erwinia amylovora: D-fructose 6-phosphate + NADH + H+ <=> D-sorbitol 6-phosphate + NAD+ (the enzyme is much faster at oxidizing D-sorbitol 6-phosphate than in reducing D-fructose 6-phosphate, however, equilibrium analysis reveals that only part of the D-sorbitol 6-phosphate present in the in vitro environment is converted into D-fructose 6-phosphate) [Salomone-Stagni 2018]; D-sorbitol 6-phosphate + NAD+ <=> D-fructose 6-phosphate + NADH + H+ (the enzyme is much faster at oxidizing D-sorbitol 6-phosphate than in reducing D-fructose 6-phosphate, however, equilibrium analysis reveals that only part of the D-sorbitol 6-phosphate present in the in vitro environment is converted into D-fructose 6-phosphate) [Salomone-Stagni 2018]
Cofactors in Erwinia amylovora: NAD+ (Asp61 drives the specificity for NAD(H) over NADP(H)) [Salomone-Stagni 2018]; NADH (Asp61 drives the specificity for NAD(H) over NADP(H)) [Salomone-Stagni 2018]
Inhibitors (-) in Erwinia amylovora: conversion of D-sorbitol 6-phosphate into D-fructose 6-phosphate is not inhibited by D-mannose 6-phosphate at inhibitor concentrations as high as 10 mM. Conversion of D-fructose 6-phosphate into D-sorbitol 6-phosphate is not observed with concentrations of D-mannose 6-phosphate as high as 5 mM [Salomone-Stagni 2018]
KM in Erwinia amylovora: 0.048 mM for NADH (pH 9.0, 22°C) [Salomone-Stagni 2018]; 1.6 mM for NAD+ (pH 9.0, 22°C) [Salomone-Stagni 2018]; 2 mM for D-fructose 6-phosphate (pH 9.0, 22°C) [Salomone-Stagni 2018]; 9 mM for D-sorbitol 6-phosphate (pH 9.0, 22°C) [Salomone-Stagni 2018]
kcat in Erwinia amylovora: 0.56 s-1 for D-fructose 6-phosphate (pH 9.0, 22°C) [Salomone-Stagni 2018]; 5.6 s-1 for D-sorbitol 6-phosphate (pH 9.0, 22°C) [Salomone-Stagni 2018]
kcat/KM in Erwinia amylovora: 0.28 mM-1 s-1 for D-fructose 6-phosphate (pH 9.0, 22°C) [Salomone-Stagni 2018]; 0.62 mM-1 s-1 for D-sorbitol 6-phosphate (pH 9.0, 22°C) [Salomone-Stagni 2018]
Function in Erwinia amylovora: metabolism (in the plant pathogen Erwinia amylovora the enzyme (S6PDH, SrlD) is used by the bacterium to utilize sorbitol, which is used for carbohydrate transport in the host plants belonging to the Amygdaloideae subfamily (e.g., apple, pear, and quince)) [Salomone-Stagni 2018]
Crystal structure in Erwinia amylovora: sitting-drop vapor-diffusion at 0°C, the crystal structure is determined at 1.84 A resolution [Salomone-Stagni 2018]
Cloning in Erwinia amylovora: expression in Escherichia coli BL21(DE3)Star-pLys cells [Salomone-Stagni 2018]
Natural substrates and products in Malus domestica: D-sorbitol 6-phosphate + NADP+ -> D-fructose 6-phosphate + NADPH + H+ (key enzyme in the regulation of the sorbitol/sucrose ratio in apple leaves) [Kanamaru 2004]
Substrates and products in Malus domestica: D-sorbitol 6-phosphate + NADP+ -> D-fructose 6-phosphate + NADPH + H+ [Kanamaru 2004]
Cofactors in Malus domestica: NADP+ [Kanamaru 2004]
Expression in Malus domestica: up-regulated (S6PDH promoter can be induced by cold, dark, and abscisic acid treatment) [Liang 2012]
Localisation in Malus domestica: chloroplast [Liang 2012]; cytoplasm [Liang 2012]
Source tissue in Malus domestica: leaf [Kanamaru 2004, Liang 2012, Boris 2015]
Cloning in Malus domestica: expression in host strain using Agrobacterium tumefaciens [Kanamaru 2004]; expressed in Escherichia coli as a His-tagged fusion protein [Liang 2012]
Purification in Malus domestica: partial [Kanamaru 2004]; using Ni-NTA chromatography [Liang 2012]
Substrates and products in Klebsiella aerogenes: D-dulcitol 6-phosphate + NAD+ -> ? (at 3% of reaction reaction with sorbitol 6-phosphate) [Liss 1962, Horwitz 1966]; D-sorbitol 6-phosphate + NAD+ <=> D-fructose 6-phosphate + NADH + H+ (high specificity for D-sorbitol 6-phosphate) [Liss 1962, Horwitz 1966]; D-sorbitol 6-phosphate + NAD+ <=> D-fructose 6-phosphate + NADH + H+ (high specificity for NAD+) [Horwitz 1966]
Cofactors in Klebsiella aerogenes: NAD+ (inhibited by alteration of the 6-amino position of the adenine moiety of NAD+) [Liss 1962, Horwitz 1966]; NAD+ (specific for) [Horwitz 1966]
Inhibitors (-) in Klebsiella aerogenes: CO32- [Liss 1962]
KM in Klebsiella aerogenes: 0.18 mM for NADH [Liss 1962]; 0.42 mM for NAD+ [Liss 1962]; 6.25 mM for sorbitol 6-phosphate [Liss 1962]; 10.5 mM for D-fructose 6-phosphate [Liss 1962]
pH optimum in Klebsiella aerogenes: 9 (Tris-HCl buffer) [Liss 1962, Horwitz 1966]
pH range in Klebsiella aerogenes: in Tris buffer 32times greater activity than in NaHCO3 buffer [Liss 1962]
Storage in Klebsiella aerogenes: frozen, several weeks [Horwitz 1966]
Purification in Klebsiella aerogenes: approximately 100 fold purification [Liss 1962, Horwitz 1966]
Inhibitors (-) in Pyrus pyrifolia: 3-(5-((E)-[3,5-bis(methoxycarbonyl)phenyl]diazenyl)-2-hydroxyphenyl)propanoic acid (enzyme inhibition is accompanied by a decrease in total prostaglandin F2alpha) [Kim 2007]; 5-([5-(3-chlorophenyl)furan-2-yl]methyl)-1,3-thiazolidine-2,4-dione [Kim 2007]; disodium 4-(5-[(Z)-(4-oxido-2-oxo-1,3-thiazol-5(2H)-ylidene)methyl]furan-2-yl)benzoate (reduces deactivated prostaglandin F2alpha metabolite production in outer root sheath keratinocyte supernatant) [Kim 2007]; ethyl 3-(5-[(2,4-dioxo-1,3-thiazolidin-5-yl)methyl]furan-2-yl)benzoate [Kim 2007]; methyl 3-(3,5-dihydroxyphenyl)-2-(4-hydroxyphenyl)propanoate [Kim 2007]
IC50 in Pyrus pyrifolia: 0.00015 mM for 3-(5-((E)-[3,5-bis(methoxycarbonyl)phenyl]diazenyl)-2-hydroxyphenyl)propanoic acid (pH 7.5, 37°C) [Kim 2007]; 0.0003 mM for disodium 4-(5-[(Z)-(4-oxido-2-oxo-1,3-thiazol-5(2H)-ylidene)methyl]furan-2-yl)benzoate (pH 7.5, 37°C) [Kim 2007]; 0.0046 mM for ethyl 3-(5-[(2,4-dioxo-1,3-thiazolidin-5-yl)methyl]furan-2-yl)benzoate (pH 7.5, 37°C) [Kim 2007]; 0.0051 mM for 5-([5-(3-chlorophenyl)furan-2-yl]methyl)-1,3-thiazolidine-2,4-dione (pH 7.5, 37°C) [Kim 2007]; 0.015 mM for methyl 3-(3,5-dihydroxyphenyl)-2-(4-hydroxyphenyl)propanoate (pH 7.5, 37°C) [Kim 2007]
Source tissue in Pyrus pyrifolia: leaf (high level of expression at 30 days after full blooming, expression decreases at 38 days after full blooming and then is maintained at a constant level) [Kim 2007]
Subunits in Pyrus pyrifolia: x * 34900, calculated [Kim 2007]
Molecular weight in Pyrus pyrifolia: 34900 Da (x * 34900, calculated) [Kim 2007]
pI in Pyrus pyrifolia: 6.9 (calculated) [Kim 2007]
Natural substrates and products in Haloarcula marismortui: D-fructose 6-phosphate + NADH + H+ -> D-sorbitol 6-phosphate + NAD+ [Gao 2018]
Substrates and products in Haloarcula marismortui: D-fructose 6-phosphate + NADH + H+ -> D-sorbitol 6-phosphate + NAD+ (the recombinant enzyme (HmS6PDH) has no activity to glucose or sorbitol) [Gao 2018]
Metals and ions in Haloarcula marismortui: NaCl (activity is increased by nearly 120% when NaCl concentration is 2 M. Transgenic Arabidopsis thaliana ectopic expressing the enzyme (HmS6PDH) accumulates more sorbitol under salt stress) [Gao 2018]
Subunits in Haloarcula marismortui: x * 41000, SDS-PAGE [Gao 2018]
Molecular weight in Haloarcula marismortui: 41000 Da (SDS-PAGE) [Gao 2018]
pH optimum in Haloarcula marismortui: 4 [Gao 2018]
pH range in Haloarcula marismortui: 2.5-5.5 (pH 2.5: about 40% of maximal activity, pH 5.5: about 45% of maximal activity) [Gao 2018]
Temperature optimum in Haloarcula marismortui: 60 °C [Gao 2018]
Temperature range in Haloarcula marismortui: 50-70 °C (50°C: about 50% of maximal activity, 70°C: about 30% of maximal activity) [Gao 2018]
Cloning in Haloarcula marismortui: expression in Pichia pastoris and Arabidopsis thaliana [Gao 2018]
Source tissue in Rhaphiolepis bibas: fruit (similar enzyme also named sorbitol-6-phosphate dehydrogenase from Eriobotrya japonica) [Hirai 1979]; leaf similar enzyme also named sorbitol-6-phosphate dehydrogenase from Eriobotrya japonica [Hirai 1981]
Purification in Rhaphiolepis bibas: similar enzyme also named sorbitol-6-phosphate dehydrogenase from Eriobotrya japonica [Hirai 1979, Hirai 1981]
Organism in Rhaphiolepis bibas: similar enzyme also named sorbitol-6-phosphate dehydrogenase catalyzes following reaction: sorbitol-6-phosphate + NADP+ = glucose 6-phosphate + NADPH [Hirai 1981]
Substrates and products in Lactiplantibacillus plantarum: D-fructose 6-phosphate + NADH + H+ -> D-sorbitol 6-phosphate + NAD+ (sorbitol is not detected when Stl6PDH is not overexpressed) [Akinterinwa 2008]
Variants in Lactiplantibacillus plantarum: constitutive expression of the two sorbitol-6-phosphate dehydrogenase genes srlD1 and srlD2 in a mutant strain deficient for both L- and D-lactate dehydrogenase activities. Both Stl6PDH enzymes are active, and high specific activity can be detected in the overexpressing strains. Using resting cells under pH control with glucose as a substrate, both Stl6PDHs are capable of rerouting the glycolytic flux from fructose-6-phosphate toward sorbitol production with a remarkably high efficiency of 61 to 65% glucose conversion [Ladero 2007]
Cloning in Lactiplantibacillus plantarum: constitutive expression in Lactobacillus plantarum [Ladero 2007]; overexpression of Stl6PDH in lactate dehydrogenase-deficient Lactobacillus plantarum [Akinterinwa 2008]
Application in Lactiplantibacillus plantarum: synthesis (constitutive expression of the two sorbitol-6-phosphate dehydrogenase genes srlD1 and srlD2 in a mutant strain deficient for both L- and D-lactate dehydrogenase activities. Both Stl6PDH enzymes are active, and high specific activity can be detected in the overexpressing strains. Using resting cells under pH control with glucose as a substrate, both Stl6PDHs are capable of rerouting the glycolytic flux from fructose-6-phosphate toward sorbitol production with a remarkably high efficiency of 61 to 65% glucose conversion) [Ladero 2007]
Natural substrates and products in Erwinia amylovora CFBP1430: D-sorbitol 6-phosphate + NAD+ -> D-fructose 6-phosphate + NADH + H+ (in the plant pathogen Erwinia amylovora the enzyme (S6PDH, SrlD) is used by the bacterium to utilize sorbitol, which is used for carbohydrate transport in the host plants belonging to the Amygdaloideae subfamily (e.g., apple, pear, and quince)) [Salomone-Stagni 2018]
Substrates and products in Erwinia amylovora CFBP1430: D-fructose 6-phosphate + NADH + H+ <=> D-sorbitol 6-phosphate + NAD+ (the enzyme is much faster at oxidizing D-sorbitol 6-phosphate than in reducing D-fructose 6-phosphate, however, equilibrium analysis reveals that only part of the D-sorbitol 6-phosphate present in the in vitro environment is converted into D-fructose 6-phosphate) [Salomone-Stagni 2018]; D-sorbitol 6-phosphate + NAD+ <=> D-fructose 6-phosphate + NADH + H+ (the enzyme is much faster at oxidizing D-sorbitol 6-phosphate than in reducing D-fructose 6-phosphate, however, equilibrium analysis reveals that only part of the D-sorbitol 6-phosphate present in the in vitro environment is converted into D-fructose 6-phosphate) [Salomone-Stagni 2018]
Substrates and products in Escherichia coli LJ378: D-sorbitol 6-phosphate + NAD+ -> D-fructose 6-phosphate + NADH + H+ (high specificity for NAD+) [Novotny 1984]; D-sorbitol 6-phosphate + NAD+ -> D-fructose 6-phosphate + NADH + H+ (high specificity for D-sorbitol 6-phosphate) [Novotny 1984]
Cloning in Nicotiana tabacum: expression of Stpd 1 from apple in transgenic Nicotiana tabacum Nicotiana tabacum [Sheveleva 1998]
Organism in Nicotiana tabacum: transgenic tobacco expressing Stpd 1 from apple [Sheveleva 1998]
Source tissue in Fragaria x ananassa: fruit (expression of mRNA, no detection of protein or its catalytic activity) [Duangsrisai 2007]; leaf (expression of mRNA, no detection of protein or its catalytic activity) [Duangsrisai 2007]
Source tissue in Eriolobus florentinus: leaf [Boris 2015]
Source tissue in Malus baccata: leaf [Boris 2015]
Source tissue in Malus coronaria: leaf [Boris 2015]
Source tissue in Malus orientalis: leaf [Boris 2015]
Source tissue in Malus sikkimensis: leaf [Boris 2015]
Source tissue in Malus toringoides: leaf [Boris 2015]
Natural substrates and products in Haloarcula marismortui ATCC 43049: D-fructose 6-phosphate + NADH + H+ -> D-sorbitol 6-phosphate + NAD+ [Gao 2018]
Substrates and products in Haloarcula marismortui ATCC 43049: D-fructose 6-phosphate + NADH + H+ -> D-sorbitol 6-phosphate + NAD+ (the recombinant enzyme (HmS6PDH) has no activity to glucose or sorbitol) [Gao 2018]
Natural substrates and products in Streptococcus mutans: D-sorbitol 6-phosphate + NAD+ -> D-fructose 6-phosphate + NADH + H+ (hexitol catabolic enzyme) [Dills 1983]

Enzyme: EC 1.1.1.140: sorbitol-6-phosphate 2-dehydrogenase.
Synonyms: D-glucitol-6-phosphate dehydrogenase, D-sorbitol-6-phosphate 2-dehydrogenase, D-sorbitol-6-phosphate dehydrogenase, dehydrogenase, D-sorbitol 6-phosphate, Glucitol-6-phosphate dehydrogenase, GutF, GutM, GutR, HmSorD, ketosephosphate reductase, MdS6PDH, More, operon gutFRMCBA, S6PDH, sorbitol-6-P-dehydrogenase, sorbitol-6-phosphate dehydrogenase, SrlD, Stl6PDH
BRENDA pathways: degradation of sugar alcohols
KEGG pathways: Fructose and mannose metabolism
MetaCyc pathways: D-sorbitol degradation II; L-sorbose degradation
Protein in Escherichia coli: studied in [Novotny 1984, Roux 2006]; with a temperature-sensitive enzyme, strains grown at 40°C with much lower activity than them grown at 30°C [Bouvet 1999]
Names used in Escherichia coli: D-sorbitol-6-phosphate 2-dehydrogenase [Roux 2006]; S6PDH [Roux 2006]
Protein in Clostridium pasteurianum: enzyme induced by growth on sorbitol [Sadegh Roohi 1987]; studied in [Du Toit 1970]
Protein in Lacticaseibacillus casei: gene gutF [Nissen 2005]; ATCC 334 and BL23 [Alcantara 2008]
Names used in Lacticaseibacillus casei: D-sorbitol-6-phosphate dehydrogenase [Nissen 2005]; sorbitol-6-phosphate dehydrogenase [Nissen 2005, Alcantara 2008]; GutF [Alcantara 2008]; GutM [Alcantara 2008]; GutR [Alcantara 2008]; operon gutFRMCBA [Alcantara 2008]
Protein in Erwinia amylovora: srlD (D4I194) [Salomone-Stagni 2018]
Names used in Erwinia amylovora: SrlD [Salomone-Stagni 2018]
Protein in Malus domestica: Borkh. cv. 'Orin' [Kanamaru 2004]; studied in [Liang 2012]; G3FZ80 (cultivar Skala) [Boris 2015]
Names used in Malus domestica: MdS6PDH [Liang 2012]; sorbitol-6-phosphate dehydrogenase [Liang 2012]; S6PDH [Boris 2015]
Protein in Klebsiella aerogenes: enzyme induced by growth on D-sorbitol [Liss 1962, Horwitz 1966]
Protein in Pyrus pyrifolia: PyrSPD (Q6L5U3) (fragment) [Kim 2007]
Protein in Haloarcula marismortui: studied in [Gao 2018]
Names used in Haloarcula marismortui: D-sorbitol-6-phosphate 2-dehydrogenase [Gao 2018]; HmSorD [Gao 2018]; S6PDH [Gao 2018]
Protein in Rhaphiolepis bibas: similar enzyme also named sorbitol-6-phosphate dehydrogenase catalyzes following reaction: sorbitol-6-phosphate + NADP+ = glucose 6-phosphate + NADPH [Hirai 1979]; studied in [Hirai 1981]
Names used in Rhaphiolepis bibas: similar enzyme also named sorbitol-6-phosphate dehydrogenase from Eriobotrya japonica catalyzes following reaction: sorbitol-6-phosphate + NADP+ = glucose-6-phosphate + NADPH [Hirai 1979]; More similar enzyme also named sorbitol-6-phosphate dehydrogenase from Eriobotrya japonica catalyzes following reaction: sorbitol-6-phosphate + NADP+ = glucose-6-phosphate + NADPH [Hirai 1981]
Protein in Lactiplantibacillus plantarum: studied in [Ladero 2007, Akinterinwa 2008]
Names used in Lactiplantibacillus plantarum: Stl6PDH [Ladero 2007, Akinterinwa 2008]
Protein in Erwinia amylovora CFBP1430: srlD (D4I194) [Salomone-Stagni 2018]
Protein in Escherichia coli LJ378: studied in [Novotny 1984]
Protein in Nicotiana tabacum: studied in [Sheveleva 1998]
Protein in Fragaria x ananassa: FaSDH (A7BGM9) [Duangsrisai 2007]
Protein in Eriolobus florentinus: A0A0S1TS61 [Boris 2015]
Names used in Eriolobus florentinus: S6PDH [Boris 2015]
Protein in Malus baccata: A0A0S1TLT7 [Boris 2015]
Names used in Malus baccata: S6PDH [Boris 2015]
Protein in Malus coronaria: A0A0S1TRV4 [Boris 2015]
Names used in Malus coronaria: S6PDH [Boris 2015]
Protein in Malus orientalis: A0A0S1TRG0 [Boris 2015]
Names used in Malus orientalis: S6PDH [Boris 2015]
Protein in Malus sikkimensis: A0A0S1TQ28 [Boris 2015]
Names used in Malus sikkimensis: S6PDH [Boris 2015]
Protein in Malus toringoides: A0A0S1TRT1 [Boris 2015]
Names used in Malus toringoides: S6PDH [Boris 2015]
Protein in Haloarcula marismortui ATCC 43049: studied in [Gao 2018]
Protein in Streptococcus mutans: studied in [Dills 1983]

References:
[Liss 1962] Liss, M.; Horwitz, S.B.; Kaplan, N.O. D-Mannitol 1-phosphate dehydrogenase and D-sorbitol 6-phosphate dehydrogenase in Aerobacter aerogenes (1962), J. Biol. Chem., 237, 1342-1350.
[Sadegh Roohi 1987] Sadegh Roohi, M.; Mitchell, W.J. Regulation of sorbitol metabolism by glucose in Clostridium pasteurianum: a role for inducer exclusion (1987), J. Gen. Microbiol., 133, 2207-2215.
[Dills 1983] Dills, S.S.; Seno, S. Regulation of hexitol catabolism in Streptococcus mutans (1983), J. Bacteriol., 153, 861-866.
[Du Toit 1970] Du Toit, P.J.; Kotze, J.P. The isolation and characterization of sorbitol-6-phosphate dehydrogenase from Clostridium pasteurianum (1970), Biochim. Biophys. Acta, 206, 333-342.
[Horwitz 1966] Horwitz, S.B. D-mannitol 1-phosphate dehydrogenase and D-sorbitol 6-phosphate dehydrogenase from Aerobacter aerogenes (1966), Methods Enzymol., 9, 150-155.
[Novotny 1984] Novotny, M.J.; Reizer, J.; Esch, F.; Saier, M.H. Purification and properties of D-mannitol-1-phosphate dehydrogenase and D-glucitol-6-phosphate dehydrogenase from Escherichia coli (1984), J. Bacteriol., 159, 986-990.
[Hirai 1979] Hirai, M. Sorbitol-6-phosphate dehydrogenase from loquat fruit (1979), Plant Physiol., 63, 715-717.
[Hirai 1981] Hirai, M. Purification and characteristics of sorbitol-6-phosphate dehydrogenase from loquat leaves (1981), Plant Physiol., 67, 221-224.
[Bouvet 1999] Bouvet, O.M.; Pernoud, S.; Grimont, P.A. Temperature-dependent fermentation of D-sorbitol in Escherichia coli O157:H7 (1999), Appl. Environ. Microbiol., 65, 4245-4247.
[Sheveleva 1998] Sheveleva, E.V.; Marquez, S.; Chmara, W.; Zegeer, A.; Jensen, R.G.; Bohnert, H.J. Sorbitol-6-phosphate dehydrogenase expression in transgenic tobacco. High amounts of sorbitol lead to necrotic lesions (1998), Plant Physiol., 117, 831-839.
[Kanamaru 2004] Kanamaru, N.; Ito, Y.; Komori, S.; Saito, M.; Kato, H.; Takahashi, S.; Omura, M.; Soejima, J.; Shiratake, K.; Yamada, K.; Yamaki, S. Transgenic apple transformed by sorbitol-6-phosphate dehydrogenase cDNA. Switch between sorbitol and sucrose supply due to its gene expression. (2004), Plant Sci., 167, 55-61.
[Nissen 2005] Nissen, L.; Perez-Martinez, G.; Yebra, M.J. Sorbitol synthesis by an engineered Lactobacillus casei strain expressing a sorbitol-6-phosphate dehydrogenase gene within the lactose operon (2005), FEMS Microbiol. Lett., 249, 177-183.
[Roux 2006] Roux, C.; Salmon, L.; Verchere-Beaur, C. Preliminary studies on the inhibition of D-sorbitol-6-phosphate 2-dehydrogenase from Escherichia coli with substrate analogues (2006), J. Enzyme Inhib. Med. Chem., 21, 187-192.
[Ladero 2007] Ladero, V.; Ramos, A.; Wiersma, A.; Goffin, P.; Schanck, A.; Kleerebezem, M.; Hugenholtz, J.; Smid, E.J.; Hols, P. High-level production of the low-calorie sugar sorbitol by Lactobacillus plantarum through metabolic engineering (2007), Appl. Environ. Microbiol., 73, 1864-1872.
[Duangsrisai 2007] Duangsrisai, S.; Yamada, K.; Bantog, N.A.; Shiratake, K.; Kanayama, Y.; Yamaki, S. Presence and expression of NAD+-dependent sorbitol dehydrogenase and sorbitol-6-phosphate dehydrogenase genes in strawberry (2007), J. Hortic. Sci. Biotechnol., 82, 191-198.
[Kim 2007] Kim, H.; Ahn, J.C.; Choi, J.; Hwang, B.; Choi, D. Expression and cloning of the full-length cDNA for sorbitol-6-phosphate dehydrogenase and NAD-dependent sorbitol dehydrogenase from pear (Pyrus pyrifolia N.) (2007), Sci. Hortic., 112, 406-412.
[Alcantara 2008] Alcantara, C.; Sarmiento-Rubiano, L.; Monedero, V.; Deutscher, J.; Perez-Martinez, G.; Yebra, M. Regulation of Lactobacillus casei sorbitol utilization genes requires DNA-binding transcriptional activator GutR and the conserved protein GutM (2008), Appl. Environ. Microbiol., 74, 5731-5740.
[Akinterinwa 2008] Akinterinwa, O.; Khankal, R.; Cirino, P. Metabolic engineering for bioproduction of sugar alcohols (2008), Curr. Opin. Biotechnol., 19, 461-467.
[Liang 2012] Liang, D.; Cui, M.; Wu, S.; Ma, F. Genomic structure, sub-cellular localization, and promoter analysis of the gene encoding sorbitol-6-phosphate dehydrogenase from apple (2012), Plant Mol. Biol. Rep., 30, 904-914.
[Boris 2015] Boris, K.; Kudryavtsev, A.; Kochieva, E. Sorbitol-6-phosphate dehydrogenase (S6PDH) gene polymorphism in Malus Mill. (Rosaceae) (2015), Russ. J. Genet., 51, 1069-1074.
[Gao 2018] Gao, J.; Sun, Y.; Zhu, B.; Peng, R.; Wang, B.; Wang, L.; Li, Z.; Chen, L.; Yao, Q. Ectopic expression of sorbitol-6-phosphate 2-dehydrogenase gene from Haloarcula marismortui enhances salt tolerance in transgenic Arabidopsis thaliana (2018), Acta Physiol. Plant., 40, 108.
[Salomone-Stagni 2018] Salomone-Stagni, M.; Bartho, J.D.; Kalita, E.; Rejzek, M.; Field, R.A.; Bellini, D.; Walsh, M.A.; Benini, S. Structural and functional analysis of Erwinia amylovora SrlD. The first crystal structure of a sorbitol-6-phosphate 2-dehydrogenase (2018), J. Struct. Biol., 203, 109-119 .